myo-inositol(out) + 2 Na(+)(out) = myo-inositol(in) + 2 Na(+)(in)
Rhea reaction RHEA:72987

Left side:
- myo-inositol (outside): CHEBI:17268; formula C6H12O6, charge 0; SMILES O[C@H]1[C@H](O)[C@@H](O)[C@H](O)[C@@H](O)[C@H]1O
- 2 x Na(+) [sodium(1+)] (outside): CHEBI:29101; formula Na, charge 1; SMILES [Na+]
Right side:
- myo-inositol (inside): CHEBI:17268; formula C6H12O6, charge 0; SMILES O[C@H]1[C@H](O)[C@@H](O)[C@H](O)[C@@H](O)[C@H]1O
- 2 x Na(+) [sodium(1+)] (inside): CHEBI:29101; formula Na, charge 1; SMILES [Na+]
Reaction SMILES (left to right): O[C@H]1[C@H](O)[C@@H](O)[C@H](O)[C@@H](O)[C@H]1O.[Na+].[Na+]>>O[C@H]1[C@H](O)[C@@H](O)[C@H](O)[C@@H](O)[C@H]1O.[Na+].[Na+]
Status: approved, transport across a membrane, chemically balanced.
Cross-references: Reactome R-HSA-429663.4

Enzymes curated in Swiss-Prot (9 proteins, 7 organisms):
- Canis lupus familiaris (Dog) (Canis familiaris): SLC5A3, Sodium/myo-inositol cotransporter (P31637; experimental; PMID:1372904, PMID:7537337)
- Homo sapiens (Human): SLC5A3, Sodium/myo-inositol cotransporter (P53794; experimental; PMID:24595108); SLC5A11, Sodium/myo-inositol cotransporter 2 (Q8WWX8; experimental; PMID:19032932)
- Oryctolagus cuniculus (Rabbit): SLC5A11, Sodium/myo-inositol cotransporter 2 (Q28728; experimental; PMID:12133831, PMID:15181167)
- Rattus norvegicus (Rat): Slc5a11, Sodium/myo-inositol cotransporter 2 (Q9Z1F2; experimental; PMID:17932225)
- Bos taurus (Bovine): SLC5A11, Sodium/myo-inositol cotransporter 2 (Q3ZC26; by similarity)
- Mus musculus (Mouse): Slc5a11, Sodium/myo-inositol cotransporter 2 (Q8K0E3; by similarity); Slc5a3, Sodium/myo-inositol cotransporter (Q9JKZ2; by similarity)
- Sus scrofa (Pig): SLC5A11, Sodium/myo-inositol cotransporter 2 (A8I1B9; by similarity)

Literature: PMID:7537337, PMID:15613375
